Pathway figure: FoxD2-AS1 promotes glioma progression by regulating miR-185-5P/HMGA2 axis and PI3K/AKT signaling pathway
Paper: FoxD2-AS1 promotes glioma progression by regulating miR-185-5P/HMGA2 axis and PI3K/AKT signaling pathway. Wei Ni, et al. Aging (Albany NY). 2019 Mar 15;11(5):1427-1439. PMC6428107, F7
Possible Mus musculus genes, matched automatically to the figure's text: Hmga2, ti, It

Caption: . A diagram summarizing the main findings of this study and illustrating the complex regulatory relationship of the lncRNA/microRNA/mRNA network and epigenetic regulation pathways.
